resveratrol-4'-O-glucuronide
Mus musculus, Comparative Toxicogenomics Database, MeSH C499731

Resveratrol-4'-O-glucuronide results in increased expression of mRNA:
- Adipoq, Apln, Nampt (PMID 23717508)
- Lipe, Sirt1 (PMID 22945685)

Resveratrol-4'-O-glucuronide results in decreased expression of mRNA:
- Cebpb, Fasn (PMID 22945685)
- Lep (PMID 23717508)

Resveratrol-4'-O-glucuronide results in decreased secretion of protein:
- Lep (PMID 23717508)

Interactions in context:
- ABCC3 protein results in increased transport of resveratrol-4'-O-glucuronide (PMID 19114588)
